Target: CLEC9A
Organism: Homo sapiens
Identifier: Q6UXN8
Protein name: C-type lectin domain family 9 member A

Regulation collected from pathway and interaction resources:
FOXP3 (Forkhead box protein P3) regulates transcription of CLEC9A [HTRIdb; PMID 20554955]

Intercellular roles and location: cell surface, extracellular, receptor, transmembrane, transmembrane predicted